CIPC
Organism: Homo sapiens
Identifier: Q9C0C6
Protein name: CLOCK-interacting pacemaker

Regulation collected from pathway and interaction resources:
Binding partners, no direction known: CLOCK [HINT, Lit-BM-17; PMID 23555304, 33961781, 26186194]

Intercellular roles and location: intracellular